Relations of Homo sapiens SWINGN in Comparative Toxicogenomics Database, through Pathway Commons

SWINGN is affected by aristolochic acid A [PMID 33212167].